Reaction: beta-nicotinamide D-riboside (MNXM1101283) + menadiol (MNXM3658) = H(+) (MNXM1) + menadione (MNXM2397) + 1-(beta-D-ribofuranosyl)-1,4-dihydronicotinamide (MNXM6592)
Mass and charge balanced.
Compounds:
- beta-nicotinamide D-riboside (MNXM1101283; chebi:15927), C11H15N2O5, charge 1, SMILES NC(=O)C1=C[N+]([C@@H]2O[C@H](CO)[C@@H](O)[C@H]2O)=CC=C1
- menadiol (MNXM3658; chebi:6746), C11H10O2, charge 0, SMILES CC1=CC(O)=C2C=CC=CC2=C1O
- H(+) (MNXM1; mnx:PROTON), H, charge 1, SMILES [H+]
- menadione (MNXM2397; chebi:28869), C11H8O2, charge 0, SMILES CC1=CC(=O)C2=CC=CC=C2C1=O
- 1-(beta-D-ribofuranosyl)-1,4-dihydronicotinamide (MNXM6592; chebi:55458), C11H16N2O5, charge 0, SMILES NC(=O)C1=CN([C@@H]2O[C@H](CO)[C@@H](O)[C@H]2O)C=CC1

The same reaction in each source database:
- SABIO-RK: Menadione + 1-(beta-D-Ribofuranosyl)-1,4-dihydronicotinamide = N-Ribosylnicotinamide + Menadiol

Names: ribosyldihydronicotinamide dehydrogenase (quinone)
EC numbers: 1.10.5.1 (ribosyldihydronicotinamide dehydrogenase (quinone))
Source identifiers: SABIO-RK 15040
MetaNetX MNXR172825
